A tailoring enzyme of natural product biosynthesis.

Organism: Aspergillus nanangensis
Cofactors: FAD
Catalyzes N-hydroxylation of nanangelenin C.

Reaction 1: hydroxylation, oxidation. N-hydroxylation of nanangelenin C
  C=CC(C)(C)Nc1ccccc1C(=O)N[C@H]1CC(=O)c2ccccc2NC1=O => C=CC(C)(C)N(O)c1ccccc1C(=O)N[C@H]1CC(=O)c2ccccc2NC1=O (N-hydroxylation of nanangelenin C) [intermediate]
  reaction SMARTS: [#6:1]12:[#6:28]:[#6:27]:[#6:26]:[#6:25]:[#6:24]:1-[#6:22](=[#8:23])-[#6:21]-[#6@:5](-[#7:6]-[#6:7](-[#6:9]1:[#6:14](-[#7:15]-[#6:16](-[#6:19]=[#6:20])(-[#6:18])-[#6:17]):[#6:13]:[#6:12]:[#6:11]:[#6:10]:1)=[#8:8])-[#6:3](=[#8:4])-[#7:2]-2>>[#6:1]12:[#6:28]:[#6:27]:[#6:26]:[#6:25]:[#6:24]:1-[#6:22](=[#8:23])-[#6:21]-[#6@:5](-[#7:6]-[#6:7](-[#6:9]1:[#6:14](-[#7:15](-[#8])-[#6:16](-[#6:19]=[#6:20])(-[#6:18])-[#6:17]):[#6:13]:[#6:12]:[#6:11]:[#6:10]:1)=[#8:8])-[#6:3](=[#8:4])-[#7:2]-2
  evidence: Heterologous expression; doi:10.1021/jacs.0c01605

References: doi:10.1021/jacs.0c01605

The enzyme is NanF, FAD-dependent oxidoreductase (MITE MITE0000444; uniprot A0A6G9KH61, genpept QIQ51367.1).